Pathway figure: Flowchart of the systems pharmacology approach for uncovering the pharmacological mechanisms of ZiYinHuaTan (ZYHT) recipe actions on gastric cancer by integrating target identification, network analysis, and experimental validation
Paper: ZiYinHuaTan Recipe Inhibits Cell Proliferation and Promotes Apoptosis in Gastric Cancer by Suppressing PI3K/AKT Pathway. Jiahui Yu, et al. Biomed Res Int. 2020;2020:2018162. PMC7193275, F1

Caption: Flowchart of the systems pharmacology approach for uncovering the pharmacological mechanisms of ZiYinHuaTan (ZYHT) recipe actions on gastric cancer by integrating target identification, network analysis, and experimental validation. (a) Effect of ZYHT on the growth of gastric cancer. (b) Network analysis to explore the possible targets and mechanisms of ZYHT for gastric cancer. (c) Experimental validation in vivo and in vitro to verify the mechanism of action of ZYHT on gastric cancer.
